Reaction: 2-C-methyl-D-erythritol 2,4-cyclic diphosphate + ProThio = (2E)-4-hydroxy-3-methylbut-2-enyl diphosphate + ProDS + H2O
Not balanced or not checked.
Compounds:
- 2-C-methyl-D-erythritol 2,4-cyclic diphosphate (MNXM1168; chebi:58483), C5H10O9P2, charge -2, SMILES C[C@@]1(CO)OP(=O)([O-])OP(=O)([O-])OC[C@H]1O
- ProThio (MNXM680880; seedM:cpd30017)
- (2E)-4-hydroxy-3-methylbut-2-enyl diphosphate (MNXM1370498; chebi:128753), C5H9O8P2, charge -3, SMILES C/C(=C\COP(=O)([O-])OP(=O)([O-])[O-])CO
- ProDS (MNXM680794; seedM:cpd30018)
- H2O (WATER; mnx:WATER), H2O, charge 0, SMILES [H]O[H]

The same reaction in each source database:
- ModelSEED: 2 H+ + 2-C-methyl-D-erythritol2-4-cyclodiphosphate + ProThio = H2O + 1-Hydroxy-2-methyl-2-butenyl 4-diphosphate + ProDS

Names: 1-Hydroxy-2-methyl-2-(E)-butenyl 4-diphosphate Synthase; JM_Cre_419
EC numbers: 1.17.4.3 (Transferred entry: 1.17.7.1)
Source identifiers: ModelSEED rxn34021
MetaNetX MNXR180509
